Repair pathways and signaling in response to DSB induction by IR
Novel Approaches to Improve the Efficacy of Immuno-Radiotherapy. Maxim Shevtsov, et al. Front Oncol. 2019;9:156. PMC6433964, F3

Repair pathways and signaling in response to DSB induction by IR. After DSB induction, the Ku70/80 heterodimer complex (Ku) rapidly binds to all DSB ends. Ku bound to DSB ends plays the following roles: 1) Ku70/80 complex promotes NHEJ and 2) Ku70/80 complex protects DNA ends from unscheduled digestion by DNA nucleases. In the NHEJ pathway, DSBs are rapidly rejoined by DNA-PKcs and XLF/XRCC4/LIG4 following Ku binding to DSB ends (). On the other hand, DSB ends are digested in the 5′ to 3′ direction by EXO1 to direct repair pathway toward HR. The resected ssDNA is coated with RPA. BRCA2 promotes the protein switch from RPA to RAD51, facilitating strand invasion into the template strand for recombination-mediated repair. In terms of DNA damage signaling, ATM, which serves as a sensor of DSBs, is the major DNA damage response (DDR) kinase and is activated at unresected DSB ends. At DSB ends during HR, resection promotes a switch from ATM to ATR activation, followed by Chk1 activation. In the context of DNA damage-dependent PD-L1 expression, the activation of Chk1 is a critical step leading to STAT/IRF-mediated PD-L1 upregulation.

Candidate Homo sapiens genes, from OCR of the figure and alias matching: ATM, EXO1, XRCC4, LIG4, ATR, BRCA2, RAD51
